Organism: Homo sapiens
Source: CollecTRI2
Regulator class: candidate transcription cofactor
Content: signed links from curated resources and from text mining of abstracts (ExTRI2); counts in brackets are statements of an increase or a decrease

Activated targets (95):
- ABL1 (ABL proto-oncogene 1, non-receptor tyrosine kinase): ExTRI2 (2 up, 0 down); PMID 38082439
- ACLY (ATP citrate lyase): ExTRI2; PMID 36878903
- ARMC5 (armadillo repeat containing 5): ExTRI2; PMID 33544460
- AXIN1 (axin 1): ExTRI2; PMID 31519875
- BMI1 (BMI1 proto-oncogene, polycomb ring finger): ExTRI2; PMID 25894431
- BRCA1 (BRCA1 DNA repair associated): ExTRI2; PMID 25894431
- BUB3 (BUB3 mitotic checkpoint protein): ExTRI2; PMID 25003721
- CASP1 (caspase 1): ExTRI2; PMID 33584299
- CCDC6 (coiled-coil domain containing 6): ExTRI2; PMID 30786932, 25885523, 31447003, 28415632, 27372520
- CCNA2 (cyclin A2): ExTRI2 (2 up, 0 down); PMID 27183383
- CCND1 (cyclin D1): ExTRI2 (2 up, 0 down); PMID 34552711
- CCNF (cyclin F): ExTRI2; PMID 36342772
- CD274 (CD274 molecule): ExTRI2 (4 up, 1 down); PMID 35852892, 33777676, 32802195
- CDC25A (cell division cycle 25A): ExTRI2 (3 up, 0 down); PMID 32860838, 29416040
- CDKN1A (cyclin dependent kinase inhibitor 1A): ExTRI2 (4 up, 1 down); PMID 20885946, 35114313, 16450335, 29045389
- CHEK1 (checkpoint kinase 1): ExTRI2 (5 up, 1 down); PMID 25483066, 36152057, 27800609, 28791382, 31601781
- CLU (clusterin): ExTRI2; PMID 33768140
- CTNNB1 (catenin beta 1): ExTRI2 (2 up, 0 down); PMID 27302477, 37533669, 31527801
- DDX3X (DEAD-box helicase 3 X-linked): ExTRI2; PMID 36791810
- DNMT1 (DNA methyltransferase 1): ExTRI2 (5 up, 1 down); PMID 29168472, 27118403, 21045206, 21266713, 25358258, 36264362, 32497973, 21268065 and 2 more
- ERCC6 (ERCC excision repair 6, chromatin remodeling factor): ExTRI2; PMID 38176411, 22466611
- ETS2 (ETS proto-oncogene 2, transcription factor): ExTRI2 (2 up, 0 down); PMID 37062218
- EZH2 (enhancer of zeste 2 polycomb repressive complex 2 subunit): ExTRI2 (5 up, 2 down); PMID 32064169, 32453339, 31866294, 35523402, 33849069, 37762082, 35418124
- FBXO7 (F-box protein 7): ExTRI2; PMID 37874827
- FOXA1 (forkhead box A1): ExTRI2; PMID 33827814
- FOXP3 (forkhead box P3): ExTRI2 (3 up, 0 down); PMID 23973222, 29236775
- GATA1 (GATA binding protein 1): ExTRI2 (2 up, 0 down); PMID 30872372
- GLI1 (GLI family zinc finger 1): ExTRI2; PMID 28137592
- GMNN (geminin DNA replication inhibitor): ExTRI2 (2 up, 0 down); PMID 28288134, 28650472, 31068665
- HFM1 (helicase for meiosis 1): ExTRI2; PMID 36791810
- HMOX1 (heme oxygenase 1): ExTRI2 (4 up, 0 down); PMID 37257587, 35821281
- IGFBP1 (insulin like growth factor binding protein 1): ExTRI2; PMID 37890652
- IL18 (interleukin 18): ExTRI2; PMID 33584299
- IL1B (interleukin 1 beta): ExTRI2 (2 up, 0 down); PMID 32440780, 33584299
- IL6 (interleukin 6): ExTRI2 (2 up, 0 down); PMID 32440780
- JUND (JunD proto-oncogene, AP-1 transcription factor subunit): ExTRI2 (2 up, 0 down); PMID 37535148
- KAT5 (lysine acetyltransferase 5): ExTRI2 (5 up, 0 down); PMID 29236775, 32440780, 24141283, 24719792
- KDM1A (lysine demethylase 1A): ExTRI2; PMID 27632941
- KDM6B (lysine demethylase 6B): ExTRI2 (2 up, 0 down); PMID 33434305, 33895173
- KIF20B (kinesin family member 20B): ExTRI2; PMID 30804394
- KMT2D (lysine methyltransferase 2D): ExTRI2 (2 up, 0 down); PMID 35411950
- KMT2E (lysine methyltransferase 2E (inactive)): ExTRI2 (2 up, 0 down); PMID 26678539
- LIG4 (DNA ligase 4): ExTRI2; PMID 33742119
- MAF (MAF bZIP transcription factor): ExTRI2; PMID 31822558
- MCL1 (MCL1 apoptosis regulator, BCL2 family member): ExTRI2 (3 up, 0 down); PMID 32802178
- MDM2 (MDM2 proto-oncogene): ExTRI2 (9 up, 4 down); PMID 29168472, 15808506, 25483066, 36624687, 32929379, 21138959, 37105726, 31647545 and 25 more
- MIR522 (microRNA 522): ExTRI2; PMID 32106859
- MMP1 (matrix metallopeptidase 1): ExTRI2; PMID 33584299
- MMP13 (matrix metallopeptidase 13): ExTRI2; PMID 33584299
- MYC (MYC proto-oncogene, bHLH transcription factor): ExTRI2; PMID 25925205
- MYCN (MYCN proto-oncogene, bHLH transcription factor): ExTRI2 (2 up, 1 down); PMID 32210275, 37762082, 36302555, 29616860
- MYOG (myogenin): ExTRI2; PMID 32115872
- NANOG (Nanog homeobox): ExTRI2 (3 up, 0 down); PMID 32088087, 35955807, 37533669
- NEUROG3 (neurogenin 3): ExTRI2; PMID 37117185
- NFATC1 (nuclear factor of activated T cells 1): ExTRI2 (2 up, 0 down); PMID 37535148
- NLRP3 (NLR family pyrin domain containing 3): ExTRI2 (3 up, 0 down); PMID 33584299, 30206189, 35686454
- NOTCH1 (notch receptor 1): ExTRI2 (3 up, 0 down); PMID 30224337, 30370059
- NOX4 (NADPH oxidase 4): ExTRI2; PMID 33584299
- NRF1 (nuclear respiratory factor 1): ExTRI2; PMID 33933455
- OAS1 (2'-5'-oligoadenylate synthetase 1): ExTRI2; PMID 28656291
- PDCD6IP (programmed cell death 6 interacting protein): ExTRI2; PMID 17927229
- PLK1 (polo like kinase 1): ExTRI2; PMID 31730000
- PRL (prolactin): ExTRI2; PMID 37890652
- PTEN (phosphatase and tensin homolog): ExTRI2; PMID 23183427, 32210275, 28137592, 29065837, 36302555, 18716620, 36385557
- PTPA (protein phosphatase 2 phosphatase activator): ExTRI2; PMID 35593311
- RAD18 (RAD18 E3 ubiquitin protein ligase): ExTRI2 (2 up, 1 down); PMID 9209035, 25961918, 28495793, 27308573
- RBFOX3 (RNA binding fox-1 homolog 3): ExTRI2; PMID 37257587
- RNF168 (ring finger protein 168): ExTRI2 (2 up, 0 down); PMID 25894431
- RPS6KA6 (ribosomal protein S6 kinase A6): ExTRI2; PMID 37006049
- SAMHD1 (SAM and HD domain containing deoxynucleoside triphosphate triphosphohydrolase 1): ExTRI2; PMID 37081042
- SIRT1 (sirtuin 1): ExTRI2; PMID 31502386
- SLC2A1 (solute carrier family 2 member 1): ExTRI2; PMID 33655623
- SLC9A3 (solute carrier family 9 member A3): ExTRI2; PMID 33095475
- SMAD3 (SMAD family member 3): ExTRI2 (2 up, 0 down); PMID 34580281
- SOCS1 (suppressor of cytokine signaling 1): ExTRI2; PMID 31691271
- SOX2 (SRY-box transcription factor 2): ExTRI2 (2 up, 0 down); PMID 35955807, 37196079
- SOX9 (SRY-box transcription factor 9): ExTRI2 (2 up, 0 down); PMID 35686454
- SREBF1 (sterol regulatory element binding transcription factor 1): ExTRI2; PMID 33040080
- STAT1 (signal transducer and activator of transcription 1): ExTRI2; PMID 28656291
- STAT2 (signal transducer and activator of transcription 2): ExTRI2; PMID 28656291
- STAT3 (signal transducer and activator of transcription 3): ExTRI2 (4 up, 0 down); PMID 37890652, 35753056
- STRA8 (stimulated by retinoic acid 8): ExTRI2; PMID 33151468
- SYCP3 (synaptonemal complex protein 3): ExTRI2; PMID 33151468
- TFRC (transferrin receptor): ExTRI2; PMID 33157209
- TNF (tumor necrosis factor): ExTRI2; PMID 32440780
- TP53BP1 (tumor protein p53 binding protein 1): ExTRI2; PMID 27800609, 25894431
- TRIM27 (tripartite motif containing 27): ExTRI2 (2 up, 0 down); PMID 35753056, 37307465
- UBE2E1 (ubiquitin conjugating enzyme E2 E1): ExTRI2; PMID 28073915, 23603909
- UHRF1 (ubiquitin like with PHD and ring finger domains 1): ExTRI2 (3 up, 2 down); PMID 29168472, 27780924, 36681316, 26299963, 26046769, 23297342, 21745816, 31866294
- VIM (vimentin): ExTRI2; PMID 31833203
- WDR5 (WD repeat domain 5): ExTRI2; PMID 35411950
- XIAP (X-linked inhibitor of apoptosis): ExTRI2; PMID 36243803, 35800757
- YAP1 (Yes1 associated transcriptional regulator): ExTRI2 (3 up, 0 down); PMID 30679505, 34055773, 37748664
- YY1 (YY1 transcription factor): ExTRI2; PMID 37408047
- ZNF638 (zinc finger protein 638): ExTRI2 (2 up, 0 down); PMID 33040080

Repressed targets (54):
- IFNB1 (interferon beta 1): ExTRI2 (1 up, 1 down); PMID 29688809, 37199589
- BAX (BCL2 associated X, apoptosis regulator): ExTRI2 (1 up, 1 down); PMID 32002017, 16450335
- RCAN2 (regulator of calcineurin 2): ExTRI2 (0 up, 3 down); PMID 37535148
- FTO (FTO alpha-ketoglutarate dependent dioxygenase): ExTRI2 (1 up, 1 down); PMID 37605223
- CDK1 (cyclin dependent kinase 1): ExTRI2 (0 up, 2 down); PMID 33856059
- MAPK8 (mitogen-activated protein kinase 8): ExTRI2; PMID 18952891
- AUTS2 (activator of transcription and developmental regulator AUTS2): ExTRI2; PMID 36332031
- DICER1 (dicer 1, ribonuclease III): ExTRI2 (0 up, 4 down); PMID 37867415
- HK2 (hexokinase 2): ExTRI2 (1 up, 1 down); PMID 37449524, 38082439
- ATF4 (activating transcription factor 4): ExTRI2; PMID 30182448
- AKT1 (AKT serine/threonine kinase 1): ExTRI2 (0 up, 2 down); PMID 33151468, 32164484
- PCNA (proliferating cell nuclear antigen): ExTRI2; PMID 26673319
- CDH1 (cadherin 1): ExTRI2; PMID 27302477, 31833203
- DCTN6 (dynactin subunit 6): ExTRI2; PMID 34094715
- NUCLEOLIN (nucleolin multifunctional protein): ExTRI2; PMID 26238070
- PRKAB1 (protein kinase AMP-activated non-catalytic subunit beta 1): ExTRI2; PMID 33869052
- CDKN1C (cyclin dependent kinase inhibitor 1C): ExTRI2 (0 up, 3 down); PMID 32966862
- PSMD10 (proteasome 26S subunit, non-ATPase 10): ExTRI2; PMID 36624687
- USP22 (ubiquitin specific peptidase 22): ExTRI2 (0 up, 4 down); PMID 37946202
- ETV5 (ETS variant transcription factor 5): ExTRI2; PMID 33151468
- HDAC1 (histone deacetylase 1): ExTRI2; PMID 36624687
- CBX1 (chromobox 1): ExTRI2; PMID 36189882
- CDKN2A (cyclin dependent kinase inhibitor 2A): ExTRI2; PMID 20601937
- SIRT7 (sirtuin 7): ExTRI2 (0 up, 2 down); PMID 28655758
- CAV1 (caveolin 1): ExTRI2; PMID 35895752
- POU5F1 (POU class 5 homeobox 1): ExTRI2 (1 up, 1 down); PMID 33151468, 37533669
- DLC1 (DLC1 Rho GTPase activating protein): ExTRI2; PMID 35322810
- FOXO1 (forkhead box O1): ExTRI2 (0 up, 2 down); PMID 33151468, 24694308, 33849069
- MDM4 (MDM4 regulator of p53): ExTRI2 (1 up, 2 down); PMID 36624687, 27780924, 32300595, 19202598
- CS (citrate synthase): ExTRI2; PMID 9259315
- PPP2R3A (protein phosphatase 2 regulatory subunit B''alpha): ExTRI2; PMID 33869052
- FOXM1 (forkhead box M1): ExTRI2 (2 up, 1 down); PMID 37291217
- FOXO4 (forkhead box O4): ExTRI2; PMID 32210275, 16964248, 34552711
- TP53 (tumor protein p53): ExTRI2 (19 up, 24 down); PMID 15808506, 37105726, 35114313, 25483066, 28137592, 33063944, 24335168, 20855462 and 52 more
- TIMP2 (TIMP metallopeptidase inhibitor 2): ExTRI2; PMID 35523402
- ABCB1 (ATP binding cassette subfamily B member 1): ExTRI2 (1 up, 1 down); PMID 33207738, 36291159
- ATP6V0C (ATPase H+ transporting V0 subunit c): ExTRI2; PMID 33869052
- SLC7A11 (solute carrier family 7 member 11): ExTRI2; PMID 36264362
- PEX11B (peroxisomal biogenesis factor 11 beta): ExTRI2; PMID 33869052
- PKM (pyruvate kinase M1/2): ExTRI2; PMID 32545446
- PML (PML nuclear body scaffold): ExTRI2 (0 up, 2 down); PMID 21305000
- CLSPN (claspin): ExTRI2 (1 up, 1 down); PMID 25483066, 19124652, 29065837
- GPX4 (glutathione peroxidase 4): ExTRI2; PMID 36264362
- FMR1 (fragile X messenger ribonucleoprotein 1): ExTRI2; PMID 36264362
- CASP7 (caspase 7): ExTRI2; PMID 33869052
- ALOX15 (arachidonate 15-lipoxygenase): ExTRI2; PMID 32106859
- GGH (gamma-glutamyl hydrolase): ExTRI2; PMID 9259315
- SPRTN (SprT-like N-terminal domain): ExTRI2; PMID 33567341, 33348378
- BECN1 (beclin 1): ExTRI2; PMID 31955515
- PPARG (peroxisome proliferator activated receptor gamma): ExTRI2 (3 up, 1 down); PMID 24072712
- PMAIP1 (phorbol-12-myristate-13-acetate-induced protein 1): ExTRI2; PMID 30182448
- G6PC1 (glucose-6-phosphatase catalytic subunit 1): ExTRI2; PMID 28655758
- XPC (XPC complex subunit, DNA damage recognition and repair factor): ExTRI2; PMID 25118285
- GSN (gelsolin): ExTRI2 (0 up, 2 down); PMID 32130729

Targets with no sign in the literature, given a positive sign by the database's default rules (42):
- ACACA (acetyl-CoA carboxylase alpha): ExTRI2; PMID 33040080
- ACE2 (angiotensin converting enzyme 2): ExTRI2; PMID 36951969
- ANXA1 (annexin A1): ExTRI2; PMID 25695607
- AR (androgen receptor): ExTRI2; PMID 33170804, 26175158
- ARF4 (ARF GTPase 4): ExTRI2; PMID 34556124
- ARHGAP1 (Rho GTPase activating protein 1): ExTRI2; PMID 35322810
- BGLAP (bone gamma-carboxyglutamate protein): ExTRI2; PMID 28807012
- CHFR (checkpoint with forkhead and ring finger domains): ExTRI2; PMID 23348568
- CRY1 (cryptochrome circadian regulator 1): ExTRI2; PMID 27123980
- CRY2 (cryptochrome circadian regulator 2): ExTRI2; PMID 27123980
- DAXX (death domain associated protein): ExTRI2; PMID 20153724
- DDX24 (DEAD-box helicase 24): ExTRI2; PMID 30367141
- DHX40 (DEAH-box helicase 40): ExTRI2; PMID 30367141
- FASN (fatty acid synthase): ExTRI2; PMID 33040080
- FBXO38 (F-box protein 38): ExTRI2; PMID 30804394
- GMPS (guanosine monophosphate synthase): ExTRI2; PMID 26046769
- HLTF (helicase like transcription factor): ExTRI2; PMID 21845734
- IFNAR1 (interferon alpha and beta receptor subunit 1): ExTRI2; PMID 28656291
- IKZF1 (IKAROS family zinc finger 1): ExTRI2; PMID 35414773
- MAPT (microtubule associated protein tau): ExTRI2; PMID 36610398
- MGA (MAX dimerization protein MGA): ExTRI2; PMID 36302555
- MUL1 (mitochondrial E3 ubiquitin protein ligase 1): ExTRI2; PMID 28495793
- NEK2 (NIMA related kinase 2): ExTRI2; PMID 29863498
- PHIP (PHIP subunit of CUL4-Ring ligase complex): ExTRI2; PMID 36302555
- POLH (DNA polymerase eta): ExTRI2; PMID 25435364
- POLI (DNA polymerase iota): ExTRI2; PMID 33279577, 33437851
- POLM (DNA polymerase mu): ExTRI2; PMID 33279577, 33437851
- PPIL4 (peptidylprolyl isomerase like 4): ExTRI2; PMID 37961719
- RAF1 (Raf-1 proto-oncogene, serine/threonine kinase): ExTRI2; PMID 35948545
- RECQL4 (RecQ like helicase 4): ExTRI2; PMID 34921745
- RNF2 (ring finger protein 2): ExTRI2; PMID 20800574
- RRM2 (ribonucleotide reductase regulatory subunit M2): ExTRI2; PMID 36130505
- RUNX2 (RUNX family transcription factor 2): ExTRI2; PMID 32385263
- SCML2 (Scm polycomb group protein like 2): ExTRI2; PMID 25605328
- SRSF6 (serine and arginine rich splicing factor 6): ExTRI2; PMID 32444465
- SUV39H1 (SUV39H1 histone lysine methyltransferase): ExTRI2; PMID 26971997
- SVIL (supervillin): ExTRI2; PMID 23382381
- TBK1 (TANK binding kinase 1): ExTRI2; PMID 36264362
- TPP1 (tripeptidyl peptidase 1): ExTRI2; PMID 25172512
- TRIM24 (tripartite motif containing 24): ExTRI2; PMID 38129408
- TRRAP (transformation/transcription domain associated protein): ExTRI2; PMID 25925205
- UVSSA (UV stimulated scaffold protein A): ExTRI2; PMID 31775559

Regulator: USP7 (ubiquitin specific peptidase 7)
